Butrin
KEGG compound C09616
Also called: Butin 7,3'-di-O-glucoside

Properties:
  Formula: C27H32O15
  Exact mass: 596.1741
  Mol weight: 596.53

Classification:
  Lipids > PK  Polyketides > PK12 Flavonoids > PK1214 Flavanones
  Phytochemical compounds > Flavonoids > Flavonoids > Flavanones
  Glycosides > O-glycosides > Flavonoid glycosides > Flavanones
  Secondary metabolites in pathway maps [br08011.html] > Biosynthetic pathways and modules of secondary metabolites

Cross-references:
  CAS: 492-13-7
  PubChem: 11807
  LIPIDMAPS: LMPK12140065
  KNApSAcK: C00000946
  NIKKAJI: J409.176K
